STT3A: innate immunity interactions
Curated in InnateDB. Organism: Homo sapiens.

- Complex of 11 interactors (physical association). anti tag coimmunoprecipitation, epithelial cell, embryonic kidney cell line, PMID 21903422
- Complex of 17 interactors (physical association). anti tag coimmunoprecipitation, epithelial cell, embryonic kidney cell line, PMID 21903422
- Complex of 22 interactors (physical association). anti tag coimmunoprecipitation, epithelial cell, embryonic kidney cell line, PMID 21903422
- Complex of 28 interactors (physical association). anti tag coimmunoprecipitation, epithelial cell, embryonic kidney cell line, PMID 21903422
- STT3A interacts with ELAVL1 (physical association; STT3A rna). anti bait coimmunoprecipitation, epithelial cell, cervical cancer cell line, PMID 19322201